Methylene-fatty-acyl-phospholipid synthase (OPI3, YJR073C, UniProt P05375); also called Overproducer of inositol protein 3, Unsaturated phospholipid methyltransferase (part 2 of 2)

Organism: Saccharomyces cerevisiae S288C

Reactions:
PE-NMe2(15:0/16:0) + S-Adenosyl-L-methionine => S-Adenosylhomocysteine + hydron + PC(15:0/16:0)
PE-NMe(15:1(9Z)/20:0) + S-Adenosyl-L-methionine => PE-NMe2(15:1(9Z)/20:0) + S-Adenosylhomocysteine + hydron
PE-NMe(15:1(11Z)/20:0) + S-Adenosyl-L-methionine => PE-NMe2(15:1(11Z)/20:0) + S-Adenosylhomocysteine + hydron
PE-NMe(16:0/18:0) + S-Adenosyl-L-methionine => PE-NMe2(16:0/18:0) + S-Adenosylhomocysteine + hydron
PE-NMe2(16:0/18:0) + S-Adenosyl-L-methionine => S-Adenosylhomocysteine + hydron + PC(16:0/18:0)
PE-NMe(14:1(9Z)/22:1(9Z)) + S-Adenosyl-L-methionine => PE-NMe2(14:1(9Z)/22:1(9Z)) + S-Adenosylhomocysteine + hydron
PE-NMe(14:1(9Z)/22:1(11Z)) + S-Adenosyl-L-methionine => PE-NMe2(14:1(9Z)/22:1(11Z)) + S-Adenosylhomocysteine + hydron
PE-NMe(14:1(11Z)/22:1(9Z)) + S-Adenosyl-L-methionine => PE-NMe2(14:1(11Z)/22:1(9Z)) + S-Adenosylhomocysteine + hydron
PE-NMe(14:1(11Z)/22:1(11Z)) + S-Adenosyl-L-methionine => PE-NMe2(14:1(11Z)/22:1(11Z)) + S-Adenosylhomocysteine + hydron
PE-NMe(16:1(9Z)/20:1(13Z)) + S-Adenosyl-L-methionine => PE-NMe2(16:1(9Z)/20:1(13Z)) + S-Adenosylhomocysteine + hydron
PE-NMe(16:1(9Z)/20:1(11Z)) + S-Adenosyl-L-methionine => PE-NMe2(16:1(9Z)/20:1(11Z)) + S-Adenosylhomocysteine + hydron
PE-NMe(16:1(11Z)/20:1(13Z)) + S-Adenosyl-L-methionine => PE-NMe2(16:1(11Z)/20:1(13Z)) + S-Adenosylhomocysteine + hydron
PE-NMe(16:1(11Z)/20:1(11Z)) + S-Adenosyl-L-methionine => PE-NMe2(16:1(11Z)/20:1(11Z)) + S-Adenosylhomocysteine + hydron
PE-NMe(18:1(9Z)/18:1(11Z)) + S-Adenosyl-L-methionine => PE-NMe2(18:1(9Z)/18:1(11Z)) + S-Adenosylhomocysteine + hydron
PE-NMe(18:1(11Z)/18:1(9Z)) + S-Adenosyl-L-methionine => PE-NMe2(18:1(11Z)/18:1(9Z)) + S-Adenosylhomocysteine + hydron
PE-NMe(18:1(11Z)/18:1(11Z)) + S-Adenosyl-L-methionine => PE-NMe2(18:1(11Z)/18:1(11Z)) + S-Adenosylhomocysteine + hydron
PE-NMe(18:0/18:1(9Z)) + S-Adenosyl-L-methionine => PE-NMe2(18:0/18:1(9Z)) + S-Adenosylhomocysteine + hydron
PE-NMe(18:0/18:1(11Z)) + S-Adenosyl-L-methionine => PE-NMe2(18:0/18:1(11Z)) + S-Adenosylhomocysteine + hydron
PE-NMe(10:0/26:1(9Z)) + S-Adenosyl-L-methionine => PE-NMe2(10:0/26:1(9Z)) + S-Adenosylhomocysteine + hydron
PE-NMe(10:0/26:1(11Z)) + S-Adenosyl-L-methionine => PE-NMe2(10:0/26:1(11Z)) + S-Adenosylhomocysteine + hydron
PE-NMe(12:0/24:1(9Z)) + S-Adenosyl-L-methionine => PE-NMe2(12:0/24:1(9Z)) + S-Adenosylhomocysteine + hydron
PE-NMe(12:0/24:1(11Z)) + S-Adenosyl-L-methionine => PE-NMe2(12:0/24:1(11Z)) + S-Adenosylhomocysteine + hydron
PE-NMe(12:0/20:0) + S-Adenosyl-L-methionine => PE-NMe2(12:0/20:0) + S-Adenosylhomocysteine + hydron
PE-NMe2(12:0/20:0) + S-Adenosyl-L-methionine => S-Adenosylhomocysteine + hydron + PC(12:0/20:0)
PE-NMe(14:0/22:1(9Z)) + S-Adenosyl-L-methionine => PE-NMe2(14:0/22:1(9Z)) + S-Adenosylhomocysteine + hydron
PE-NMe(14:0/22:1(11Z)) + S-Adenosyl-L-methionine => PE-NMe2(14:0/22:1(11Z)) + S-Adenosylhomocysteine + hydron
PE-NMe(14:1(9Z)/22:0) + S-Adenosyl-L-methionine => PE-NMe2(14:1(9Z)/22:0) + S-Adenosylhomocysteine + hydron
PE-NMe(14:1(11Z)/22:0) + S-Adenosyl-L-methionine => PE-NMe2(14:1(11Z)/22:0) + S-Adenosylhomocysteine + hydron
PE-NMe(16:0/20:1(13Z)) + S-Adenosyl-L-methionine => PE-NMe2(16:0/20:1(13Z)) + S-Adenosylhomocysteine + hydron
PE-NMe(16:0/20:1(11Z)) + S-Adenosyl-L-methionine => PE-NMe2(16:0/20:1(11Z)) + S-Adenosylhomocysteine + hydron
PE-NMe(16:1(9Z)/20:0) + S-Adenosyl-L-methionine => PE-NMe2(16:1(9Z)/20:0) + S-Adenosylhomocysteine + hydron
PE-NMe(16:1(11Z)/20:0) + S-Adenosyl-L-methionine => PE-NMe2(16:1(11Z)/20:0) + S-Adenosylhomocysteine + hydron

Pathways:
Lysolipid incorporation into ER (PW002532); Lysolipid incorporation into ER PC(10:0/10:0) (PW002780); Lysolipid incorporation into ER PC(14:0/14:0) (PW002783); Lysolipid incorporation into ER PC(16:0/16:0) (PW002784); Lysolipid incorporation into ER PC(16:1(11Z)/16:1(11Z)) (PW002786)

Metabolites:
S-Adenosylhomocysteine; S-Adenosylmethionine; S-Adenosyl-L-methionine; hydron; PC(16:0/16:0); PC(16:1(9Z)/16:1(9Z)); PC(18:0/18:0); PC(18:1(9Z)/18:1(9Z)); PC(10:0/10:0); PC(14:0/14:0); PC(16:1(11Z)/16:1(11Z)); PE-NMe2(10:0/10:0); PE-NMe2(10:0/12:0); PE-NMe2(10:0/14:0); PE-NMe2(10:0/15:0); PE-NMe2(10:0/16:0); PE-NMe2(12:0/12:0); PE-NMe2(12:0/14:0); PE-NMe2(12:0/15:0); PE-NMe2(14:0/14:0); PE-NMe2(12:0/16:0); PE-NMe2(14:0/15:0); PE-NMe2(10:0/14:1(9Z)); PE-NMe2(10:0/14:1(11Z)); PE-NMe2(12:0/14:1(9Z)); PE-NMe2(12:0/14:1(11Z)); PE-NMe2(14:0/14:1(9Z)); PE-NMe2(14:0/14:1(11Z)); PE-NMe2(14:1(9Z)/15:0); PE-NMe2(14:1(11Z)/15:0); PE-NMe2(15:0/15:0); PE-NMe2(10:0/20:1(13Z)); PE-NMe2(10:0/20:1(11Z)); PE-NMe2(10:0/15:1(9Z)); PE-NMe2(10:0/15:1(11Z)); PE-NMe2(10:0/16:1(9Z)); PE-NMe2(10:0/16:1(11Z)); PE-NMe2(12:0/18:1(9Z)); PE-NMe2(12:0/18:1(11Z)); PE-NMe2(12:0/15:1(9Z)); PE-NMe2(12:0/15:1(11Z)); PE-NMe2(14:0/16:1(9Z)); PE-NMe2(14:0/16:1(11Z)); PE-NMe2(14:0/15:1(9Z)); PE-NMe2(14:0/15:1(11Z)); PE-NMe2(14:1(9Z)/16:0); PE-NMe2(14:1(11Z)/16:0); PE-NMe2(15:0/15:1(9Z)); PE-NMe2(15:0/15:1(11Z)); PE-NMe2(12:0/16:1(9Z)); PE-NMe2(12:0/16:1(11Z)); PE-NMe2(14:1(9Z)/14:1(9Z)); PE-NMe2(14:1(9Z)/14:1(11Z)); PE-NMe2(14:1(11Z)/14:1(9Z)); PE-NMe2(14:1(11Z)/14:1(11Z)); PE-NMe2(14:1(9Z)/15:1(9Z)); PE-NMe2(14:1(9Z)/15:1(11Z)); PE-NMe2(14:1(11Z)/15:1(9Z)); PE-NMe2(14:1(11Z)/15:1(11Z)); PE-NMe2(14:1(9Z)/16:1(9Z)); PE-NMe2(14:1(9Z)/16:1(11Z)); PE-NMe2(14:1(11Z)/16:1(9Z)); PE-NMe2(14:1(11Z)/16:1(11Z)); PE-NMe2(15:1(9Z)/15:1(9Z)); PE-NMe2(15:1(9Z)/15:1(11Z)); PE-NMe2(15:1(11Z)/15:1(9Z)); PE-NMe2(15:1(11Z)/15:1(11Z)); PE-NMe2(15:1(9Z)/16:1(9Z)); PE-NMe2(15:1(9Z)/16:1(11Z)); PE-NMe2(15:1(11Z)/16:1(9Z)); PE-NMe2(15:1(11Z)/16:1(11Z)); PE-NMe2(14:0/16:0); PE-NMe2(15:0/16:1(9Z)); PE-NMe2(15:0/16:1(11Z)); PE-NMe2(15:1(9Z)/16:0); PE-NMe2(15:1(11Z)/16:0); PE-NMe2(14:1(9Z)/18:1(9Z)); PE-NMe2(14:1(9Z)/18:1(11Z)); PE-NMe2(14:1(11Z)/18:1(9Z)); PE-NMe2(14:1(11Z)/18:1(11Z)); PE-NMe2(16:1(9Z)/16:1(9Z)); PE-NMe2(16:1(9Z)/16:1(11Z)); PE-NMe2(16:1(11Z)/16:1(9Z)); PE-NMe2(16:1(11Z)/16:1(11Z)); PE-NMe2(10:0/18:1(9Z)); PE-NMe2(10:0/18:1(11Z)); PE-NMe2(16:0/16:1(9Z)); PE-NMe2(16:0/16:1(11Z)); PE-NMe2(10:0/22:1(9Z)); PE-NMe2(10:0/22:1(11Z)); PE-NMe2(10:0/18:0); PE-NMe2(12:0/20:1(13Z)); PE-NMe2(12:0/20:1(11Z)); PE-NMe2(14:0/18:1(9Z)); PE-NMe2(14:0/18:1(11Z)); PE-NMe2(14:1(9Z)/18:0); PE-NMe2(14:1(11Z)/18:0); PE-NMe2(16:0/16:0); PE-NMe2(15:1(9Z)/18:1(9Z)); PE-NMe2(15:1(9Z)/18:1(11Z)); PE-NMe2(15:1(11Z)/18:1(9Z)); PE-NMe2(15:1(11Z)/18:1(11Z)); PE-NMe2(10:0/23:1(9Z)); PE-NMe2(10:0/23:1(11Z)); PE-NMe2(12:0/18:0); PE-NMe2(15:0/18:1(9Z)); PE-NMe2(15:0/18:1(11Z)); PE-NMe2(15:1(9Z)/18:0); PE-NMe2(15:1(11Z)/18:0); PE-NMe2(14:1(9Z)/20:1(13Z)); PE-NMe2(14:1(9Z)/20:1(11Z)); PE-NMe2(14:1(11Z)/20:1(13Z)); PE-NMe2(14:1(11Z)/20:1(11Z)); PE-NMe2(16:1(9Z)/18:1(9Z)); PE-NMe2(16:1(9Z)/18:1(11Z)); PE-NMe2(16:1(11Z)/18:1(9Z)); PE-NMe2(16:1(11Z)/18:1(11Z)); PE-NMe2(10:0/24:1(9Z)); PE-NMe2(10:0/24:1(11Z)); PE-NMe2(12:0/22:1(9Z)); PE-NMe2(12:0/22:1(11Z)); PE-NMe2(14:0/20:1(13Z)); PE-NMe2(14:0/20:1(11Z)); PE-NMe2(14:0/18:0); PE-NMe2(14:1(9Z)/20:0); PE-NMe2(14:1(11Z)/20:0); PE-NMe2(16:0/18:1(9Z)); PE-NMe2(16:0/18:1(11Z)); PE-NMe2(16:1(9Z)/18:0); PE-NMe2(16:1(11Z)/18:0); PE-NMe2(15:1(9Z)/20:1(13Z)); PE-NMe2(15:1(9Z)/20:1(11Z)); PE-NMe2(15:1(11Z)/20:1(13Z)); PE-NMe2(15:1(11Z)/20:1(11Z)); PE-NMe2(10:0/25:1(9Z)); PE-NMe2(10:0/25:1(11Z)); PE-NMe2(10:0/20:0); PE-NMe2(12:0/23:1(9Z)); PE-NMe2(12:0/23:1(11Z)); PE-NMe2(15:0/20:1(13Z)); PE-NMe2(15:0/20:1(11Z)); PE-NMe2(15:0/16:0); PE-NMe2(15:1(9Z)/20:0); PE-NMe2(15:1(11Z)/20:0); PE-NMe2(16:0/18:0); PE-NMe2(14:1(9Z)/22:1(9Z)); PE-NMe2(14:1(9Z)/22:1(11Z)); PE-NMe2(14:1(11Z)/22:1(9Z)); PE-NMe2(14:1(11Z)/22:1(11Z)); PE-NMe2(16:1(9Z)/20:1(13Z)); PE-NMe2(16:1(9Z)/20:1(11Z)); PE-NMe2(16:1(11Z)/20:1(13Z)); PE-NMe2(16:1(11Z)/20:1(11Z)); PE-NMe2(18:1(9Z)/18:1(9Z)); PE-NMe2(18:1(9Z)/18:1(11Z)); PE-NMe2(18:1(11Z)/18:1(9Z)); PE-NMe2(18:1(11Z)/18:1(11Z)); PE-NMe2(18:0/18:1(9Z)); PE-NMe2(18:0/18:1(11Z)); PE-NMe2(10:0/26:1(9Z)); PE-NMe2(10:0/26:1(11Z)); PE-NMe2(12:0/24:1(9Z)); PE-NMe2(12:0/24:1(11Z)); PE-NMe2(12:0/20:0); PE-NMe2(14:0/22:1(9Z)); PE-NMe2(14:0/22:1(11Z)); PE-NMe2(14:1(9Z)/22:0); PE-NMe2(14:1(11Z)/22:0); PE-NMe2(16:0/20:1(13Z)); PE-NMe2(16:0/20:1(11Z)); PE-NMe2(16:1(9Z)/20:0); PE-NMe2(16:1(11Z)/20:0); PE-NMe2(18:0/18:0); PE-NMe(10:0/10:0); PE-NMe(10:0/12:0); PE-NMe(10:0/14:0); PE-NMe(10:0/15:0); PE-NMe(10:0/16:0); PE-NMe(12:0/12:0); PE-NMe(12:0/14:0); PE-NMe(12:0/15:0); PE-NMe(14:0/14:0); PE-NMe(12:0/16:0); PE-NMe(14:0/15:0); PE-NMe(10:0/14:1(9Z)); PE-NMe(10:0/14:1(11Z)); PE-NMe(12:0/14:1(9Z)); PE-NMe(12:0/14:1(11Z)); PE-NMe(14:0/14:1(9Z)); PE-NMe(14:0/14:1(11Z)); PE-NMe(14:1(9Z)/15:0); PE-NMe(14:1(11Z)/15:0); PE-NMe(15:0/15:0); PE-NMe(10:0/20:1(13Z)); PE-NMe(10:0/20:1(11Z)); PE-NMe(10:0/15:1(9Z)); PE-NMe(10:0/15:1(11Z)); PE-NMe(10:0/16:1(9Z)); PE-NMe(10:0/16:1(11Z)); PE-NMe(12:0/18:1(9Z)); PE-NMe(12:0/18:1(11Z)); PE-NMe(12:0/15:1(9Z)); PE-NMe(12:0/15:1(11Z)); PE-NMe(14:0/16:1(9Z)); PE-NMe(14:0/16:1(11Z)); PE-NMe(14:0/15:1(9Z)); PE-NMe(14:0/15:1(11Z)); PE-NMe(14:1(9Z)/16:0); PE-NMe(14:1(11Z)/16:0); PE-NMe(15:0/15:1(9Z)); PE-NMe(15:0/15:1(11Z)); PE-NMe(12:0/16:1(9Z)); PE-NMe(12:0/16:1(11Z)); PE-NMe(14:1(9Z)/14:1(9Z)); PE-NMe(14:1(9Z)/14:1(11Z)); PE-NMe(14:1(11Z)/14:1(9Z)); PE-NMe(14:1(11Z)/14:1(11Z)); PE-NMe(14:1(9Z)/15:1(9Z)); PE-NMe(14:1(9Z)/15:1(11Z)); PE-NMe(14:1(11Z)/15:1(9Z)); PE-NMe(14:1(11Z)/15:1(11Z)); PE-NMe(14:1(9Z)/16:1(9Z)); PE-NMe(14:1(9Z)/16:1(11Z)); PE-NMe(14:1(11Z)/16:1(9Z)); PE-NMe(14:1(11Z)/16:1(11Z)); PE-NMe(15:1(9Z)/15:1(9Z)); PE-NMe(15:1(9Z)/15:1(11Z)); PE-NMe(15:1(11Z)/15:1(9Z)); PE-NMe(15:1(11Z)/15:1(11Z)); PE-NMe(15:1(9Z)/16:1(9Z)); PE-NMe(15:1(9Z)/16:1(11Z)); PE-NMe(15:1(11Z)/16:1(9Z)); PE-NMe(15:1(11Z)/16:1(11Z)); PE-NMe(14:0/16:0); PE-NMe(15:0/16:1(9Z)); PE-NMe(15:0/16:1(11Z)); PE-NMe(15:1(9Z)/16:0); PE-NMe(15:1(11Z)/16:0); PE-NMe(14:1(9Z)/18:1(9Z)); PE-NMe(14:1(9Z)/18:1(11Z)); PE-NMe(14:1(11Z)/18:1(9Z)); PE-NMe(14:1(11Z)/18:1(11Z)); PE-NMe(16:1(9Z)/16:1(9Z)); PE-NMe(16:1(9Z)/16:1(11Z)); PE-NMe(16:1(11Z)/16:1(9Z)); PE-NMe(16:1(11Z)/16:1(11Z)); PE-NMe(10:0/18:1(9Z)); PE-NMe(10:0/18:1(11Z)); PE-NMe(16:0/16:1(9Z)); PE-NMe(16:0/16:1(11Z)); PE-NMe(10:0/22:1(9Z)); PE-NMe(10:0/22:1(11Z)); PE-NMe(10:0/18:0); PE-NMe(12:0/20:1(13Z)); PE-NMe(12:0/20:1(11Z)); PE-NMe(14:0/18:1(9Z)); PE-NMe(14:0/18:1(11Z)); PE-NMe(14:1(9Z)/18:0); PE-NMe(14:1(11Z)/18:0); PE-NMe(16:0/16:0); PE-NMe(15:1(9Z)/18:1(9Z)); PE-NMe(15:1(9Z)/18:1(11Z)); PE-NMe(15:1(11Z)/18:1(9Z)); PE-NMe(15:1(11Z)/18:1(11Z)); PE-NMe(10:0/23:1(9Z)); PE-NMe(10:0/23:1(11Z)); PE-NMe(12:0/18:0); PE-NMe(15:0/18:1(9Z)); PE-NMe(15:0/18:1(11Z)); PE-NMe(15:1(9Z)/18:0); PE-NMe(15:1(11Z)/18:0); PE-NMe(14:1(9Z)/20:1(13Z)); PE-NMe(14:1(9Z)/20:1(11Z)); PE-NMe(14:1(11Z)/20:1(13Z)); PE-NMe(14:1(11Z)/20:1(11Z)); PE-NMe(16:1(9Z)/18:1(9Z)); PE-NMe(16:1(9Z)/18:1(11Z)); PE-NMe(16:1(11Z)/18:1(9Z)); PE-NMe(16:1(11Z)/18:1(11Z)); PE-NMe(10:0/24:1(9Z)); PE-NMe(10:0/24:1(11Z)); PE-NMe(12:0/22:1(9Z)); PE-NMe(12:0/22:1(11Z)); PE-NMe(14:0/20:1(13Z)); PE-NMe(14:0/20:1(11Z)); PE-NMe(14:0/18:0); PE-NMe(14:1(9Z)/20:0); PE-NMe(14:1(11Z)/20:0); PE-NMe(16:0/18:1(9Z)); PE-NMe(16:0/18:1(11Z)); PE-NMe(16:1(9Z)/18:0); PE-NMe(16:1(11Z)/18:0); PE-NMe(15:1(9Z)/20:1(13Z)); PE-NMe(15:1(9Z)/20:1(11Z)); PE-NMe(15:1(11Z)/20:1(13Z)); PE-NMe(15:1(11Z)/20:1(11Z)); PE-NMe(10:0/25:1(9Z)); PE-NMe(10:0/25:1(11Z)); PE-NMe(10:0/20:0); PE-NMe(12:0/23:1(9Z)); PE-NMe(12:0/23:1(11Z)); PE-NMe(15:0/20:1(13Z)); PE-NMe(15:0/20:1(11Z)); PE-NMe(15:0/16:0); PE-NMe(15:1(9Z)/20:0); PE-NMe(15:1(11Z)/20:0); PE-NMe(16:0/18:0); PE-NMe(14:1(9Z)/22:1(9Z)); PE-NMe(14:1(9Z)/22:1(11Z)); PE-NMe(14:1(11Z)/22:1(9Z)); PE-NMe(14:1(11Z)/22:1(11Z)); PE-NMe(16:1(9Z)/20:1(13Z)); PE-NMe(16:1(9Z)/20:1(11Z)); PE-NMe(16:1(11Z)/20:1(13Z)); PE-NMe(16:1(11Z)/20:1(11Z)); PE-NMe(18:1(9Z)/18:1(9Z)); PE-NMe(18:1(9Z)/18:1(11Z)); PE-NMe(18:1(11Z)/18:1(9Z)); PE-NMe(18:1(11Z)/18:1(11Z)); PE-NMe(18:0/18:1(9Z)); PE-NMe(18:0/18:1(11Z)); PE-NMe(10:0/26:1(9Z)); PE-NMe(10:0/26:1(11Z)); PE-NMe(12:0/24:1(9Z)); PE-NMe(12:0/24:1(11Z)); PE-NMe(12:0/20:0); PE-NMe(14:0/22:1(9Z)); PE-NMe(14:0/22:1(11Z)); PE-NMe(14:1(9Z)/22:0); PE-NMe(14:1(11Z)/22:0); PE-NMe(16:0/20:1(13Z)); PE-NMe(16:0/20:1(11Z)); PE-NMe(16:1(9Z)/20:0); PE-NMe(16:1(11Z)/20:0); PE-NMe(18:0/18:0); PC(18:2(9Z,11Z)/18:2(9Z,11Z)); PC(20:4(5Z,8Z,11Z,14Z)/20:4(5Z,8Z,11Z,14Z)); PE-NMe(18:2(9Z,11Z)/18:2(9Z,11Z)); PE-NMe(20:4(5Z,8Z,11Z,14Z)/20:4(5Z,8Z,11Z,14Z)); PE-NMe2(18:2(9Z,11Z)/18:2(9Z,11Z)); PE-NMe2(20:4(5Z,8Z,11Z,14Z)/20:4(5Z,8Z,11Z,14Z))

Gene Ontology:
Function: transferase activity, transferring one-carbon groups; methyltransferase activity; N-methyltransferase activity; catalytic activity; transferase activity
Process: organophosphate metabolic process; phospholipid metabolic process; metabolic process

References:
PMID 2445736, PMID 8840504, PMID 8641269, PMID 17322287, PMID 14562106